The BlyA Holin (BlyA Holin) Family (TC 1.E.17)

Transporter Classification Database family. Class 1: Channels/Pores; subclass 1.E: Holins. 8 transport systems.

1.E.17.1.1  BlyA holin-like protein. When expressed in E. coli, it can release a latent ClyA (HlyE; 1.C.10.1.1) cytolysin from the cell (Ludwig et al. 2008).
Example: BlyA of cp32 prophage from Borrelia burgdorferi (Q44828) [Bacteriophage]
Protein: blyA (Q44828) - BlyA aka BBP23 aka BBS23 aka BBR23 aka BBM23 aka BBO23 aka BBL23 aka BBN23 aka BBQ30 aka ORF11 - Borrelia burgdorferi (Lyme disease spirochete) - 1 TMS - Cell membrane / Multi-pass membrane protein
PMIDs: 8655511, 9218769, 10678977, 10531261, 9403685, 10672174
Pfam: PF05102

1.E.17.1.2  BlyA family holin
Example: BlyA-like protein of Borrelia garinii [Spirochaetes]
Protein: Q5XYK2 - Putative uncharacterized protein - Borrelia garinii (strain PBi) - 1 TMS

1.E.17.1.3  BlyA family holin
Example: BlyA-like protein of Borrelia sp. SV1 [Spirochaetes]
Protein: C0API8 - Holin, BlyA family - Borrelia sp. SV1 - 1 TMS

1.E.17.1.4  BlyA family holin
Example: BlyA-like protein of Borrelia hermsii [Spirochaetes]
Protein: Q9FBB3 - BlyA - Borrelia hermsii - 1 TMS

1.E.17.1.5  Putative holin of 59 aas and 1 TMS
Example: Putative holin of Borrelia burgdorferii [Spirochaetes]
Protein: Q44946 - Putative uncharacterized protein - Borrelia burgdorferi (Lyme disease spirochete) - 1 TMS

1.E.17.1.6  BlyA Family holin of 65 aas and 1 TMS.
Example: Holin of Borrellia garinii [Spirochaetes]
Protein: B8F2U3 - Holin, BlyA family - Borrelia garinii Far04 - 1 TMS

1.E.17.2.1  Holin, BlyA family member of 61 aas and 1 TMS
Example: Holin of Borrelia crocidurae [Spirochaetes]
Protein: I0FEC7 - Holin, BlyA family-containing protein - Borrelia crocidurae (strain Achema) - 1 TMS

1.E.17.2.2  Bly family holin of 55 aas and 1 TMS.
Example: Bacteria Spirochaetota Bly family holin of Borrelia hermsii
Substrates: protein
Protein: WP_080684304.1 - BlyA family holin - Borrelia hermsii - 1 TMS